MIX14 (SGD:S000002438)
Organism: Saccharomyces cerevisiae S288C
Type: Gene Ontology causal activity model

Annotated activities:
- MIX14 has no recorded molecular function [no data found: GO_REF:0000015]
- MIX14 acts in aerobic respiration [mutant phenotype: PMID 19703468]
Other statements:
- MIX14 (located in cytoplasm) [high throughput direct assay: PMID 14562095]
- MIX14 (located in mitochondrial intermembrane space) [direct assay: PMID 17095012]
- MIX14 (located in mitochondrion) [high throughput direct assay: PMID 24769239]
- MIX14 (located in nucleus) [high throughput direct assay: PMID 14562095]